estradiol-16
Rattus norvegicus, Comparative Toxicogenomics Database, MeSH C063035

Estradiol-16 results in increased expression of mRNA:
- Fos, Jun, Myc (PMID 2118345)
- Prl (PMID 3996322)
